FGF (fibroblast growth factors)
Signalling relations curated in SPIKE. Organism: Homo sapiens.

Family with members: FGF6, FGF3, FGF5, FGF2, FGF1, FGF4, FGF20, FGF10
Downstream: FGF activates (+) FGFR by physical interaction [Kwabi-Addo 2004, PMID 15613447]